Organism: Homo sapiens
Source: UbiBrowser, known E3 ligase substrates

Substrates (1):
- ZSWIM2 (zinc finger SWIM-type containing 2): PMID 16522193

E3 family: RING
E3 ubiquitin ligase: ZSWIM2 (zinc finger SWIM-type containing 2)
